Ankrah2021 - Genome scale metabolic model of Drosophila gut microbe Acetobacter fabarum (BioModels MODEL2002040002): Pyruvate metabolism
Organism: Acetobacter fabarum
16 reactions and 19 genes.

- L-Malate + NAD+ → CO2 + NADH + Pyruvate in the cytoplasm. Malic enzyme (NAD) (EC 1.1.1.38), encoded by HK20_05535.
- ATP + Phosphate + Pyruvate ⇌ AMP + H+ + Phosphoenolpyruvate + Diphosphate in the cytoplasm. Pyruvate,phosphate dikinase. (EC 2.7.9.1), encoded by HK20_12390.
- CO2 + H2O + Phosphoenolpyruvate → H+ + Oxaloacetate + Phosphate in the cytoplasm. Phosphoenolpyruvate carboxylase (EC 4.1.1.31), encoded by HK20_11385.
- D-Lactate + NAD+ ⇌ H+ + NADH + Pyruvate in the cytoplasm. D-lactate dehydrogenase (EC 1.1.1.28), encoded by HK20_10060.
- 2 Ferricytochrome c + D-Lactate ⇌ 2 Ferrocytochrome c + Pyruvate in the cytoplasm. D_LACD (EC 1.1.1.28), encoded by HK20_10060.
- H+ + NADH + Pyruvate ⇌ L-Lactate + NAD+ in the cytoplasm. L-lactate dehydrogenase (EC 1.1.1.27), no gene assigned.
- D-Lactate + Ubiquinone-8 → Pyruvate + Ubiquinol-8 in the cytoplasm. D-lactate dehydrogenase (EC 1.1.1.28), encoded by HK20_10060.
- Aminoacetaldehyde + H2O + NAD+ → Glycine + 2 H+ + NADH in the cytoplasm. AACGLYDH (EC 1.2.1.3), encoded by HK20_02585 or HK20_04755.
- Glycerol + NAD+ ⇌ D-Glyceraldehyde + H+ + NADH in the cytoplasm. Alcohol dehydrogenase (glycerol) (EC 1.1.1.1, 1.1.1.71, 1.2.1.10), encoded by HK20_03165 or HK20_04920 or HK20_07230 or HK20_10545.
- Acetate + ATP ⇌ Acetyl phosphate + ADP in the cytoplasm. Acetate kinase (EC 2.7.2.1), encoded by HK20_01740.
- Acetyl-CoA + Phosphate ⇌ Acetyl phosphate + CoA in the cytoplasm. Phosphotransacetylase (EC 2.3.1.8), encoded by HK20_01745.
- Acetate + ATP + CoA → Acetyl-CoA + AMP + Diphosphate in the cytoplasm. Acetyl-CoA synthetase (EC 6.2.1.1), encoded by HK20_10010 or HK20_00405 or HK20_06865.
- Acetyl-CoA + Carboxybiotin-carboxyl-carrier protein → Holo-[carboxylase] + Malonyl-CoA in the cytoplasm. ACCOACL, encoded by HK20_08060 and HK20_10415.
- Acetate + CoA + H+ ⇌ Acetyl-CoA + H2O in the cytoplasm. Acetyl-CoA hydrolase (EC 3.1.2.1), encoded by HK20_00795.
- ATP + CoA + Propionate (n-C3:0) → ADP + Phosphate + Propanoyl-CoA in the cytoplasm. Acetate-CoA ligase (ADP-forming) (EC 6.2.1.13), encoded by HK20_10010 or HK20_00405 or HK20_06865.
- H2O + L-Lactaldehyde + NAD+ → 2 H+ + L-Lactate + NADH in the cytoplasm. Lactaldehyde dehydrogenase (EC 1.2.1.22, 1.2.1.21), encoded by HK20_06660 or HK20_04755.